1,2-dioctanoyl-sn-glycero-3-phospho-(1D-myo-inositol-5-phosphate) + H2O = 1,2-dioctanoyl-sn-glycero-3-phospho-(1D-myo-inositol) + phosphate
Rhea reaction RHEA:42308

Left side:
- 1,2-dioctanoyl-sn-glycero-3-phospho-(1D-myo-inositol-5-phosphate) [1,2-dioctanoyl-sn-glycero-3-phospho-(1'D-myo-inositol-5'-phosphate)(3−)]: CHEBI:78911; formula C25H45O16P2, charge -3; SMILES CCCCCCCC(=O)OC[C@H](COP(=O)([O-])O[C@H]1[C@H](O)[C@@H](OP(=O)([O-])[O-])[C@H](O)[C@@H](O)[C@H]1O)OC(=O)CCCCCCC
- H2O [water]: CHEBI:15377; formula H2O, charge 0; SMILES O
Right side:
- 1,2-dioctanoyl-sn-glycero-3-phospho-(1D-myo-inositol) [1,2-dioctanoyl-sn-glycero-3-phospho-1D-myo-inositol(1−)]: CHEBI:65221; formula C25H46O13P, charge -1; SMILES CCCCCCCC(=O)OC[C@H](COP(=O)([O-])O[C@@H]1[C@H](O)[C@H](O)[C@@H](O)[C@H](O)[C@H]1O)OC(=O)CCCCCCC
- phosphate [hydrogenphosphate]: CHEBI:43474; formula HO4P, charge -2; SMILES O=P([O-])([O-])O
Reaction SMILES (left to right): CCCCCCCC(=O)OC[C@H](COP(=O)([O-])O[C@H]1[C@H](O)[C@@H](OP(=O)([O-])[O-])[C@H](O)[C@@H](O)[C@H]1O)OC(=O)CCCCCCC.[H]O[H]>>CCCCCCCC(=O)OC[C@H](COP(=O)([O-])O[C@@H]1[C@H](O)[C@H](O)[C@@H](O)[C@H](O)[C@H]1O)OC(=O)CCCCCCC.O=P([O-])([O-])O
Status: approved, chemically balanced.
Gene Ontology function: GO:0102091 phosphatidylinositol-5-phosphate phosphatase activity
Specific form of: a 1,2-diacyl-sn-glycero-3-phospho-(1D-myo-inositol-5-phosphate) + H2O = a 1,2-diacyl-sn-glycero-3-phospho-(1D-myo-inositol) + phosphate (RHEA:41147)

Enzymes curated in Swiss-Prot (11 proteins, 8 organisms):
- Dictyostelium discoideum (Social amoeba): plip, Phospholipid-inositol phosphatase (Q86IG3; physiological direction left-to-right; experimental; PMID:12878591)
- Homo sapiens (Human): SYNJ1, Polyphosphatidylinositol phosphatase SYNJ1 (O43426; physiological direction left-to-right; experimental; PMID:33349335); PTPMT1, Phosphatidylglycerophosphatase and protein-tyrosine phosphatase 1 (Q8WUK0; physiological direction left-to-right; by similarity)
- Mus musculus (Mouse): Ptpmt1, Phosphatidylglycerophosphatase and protein-tyrosine phosphatase 1 (Q66GT5; physiological direction left-to-right; experimental; PMID:15247229); Synj1, Polyphosphatidylinositol phosphatase SYNJ1 (Q8CHC4; physiological direction left-to-right; by similarity)
- Mycobacterium tuberculosis (strain ATCC 25618 / H37Rv): ptpB, Triple specificity protein phosphatase PtpB (I6WXK4; physiological direction left-to-right; experimental; PMID:17584180)
- Bos taurus (Bovine): SYNJ1, Polyphosphatidylinositol phosphatase SYNJ1 (O18964; physiological direction left-to-right; by similarity)
- Danio rerio (Zebrafish) (Brachydanio rerio): ptpmt1, Phosphatidylglycerophosphatase and protein-tyrosine phosphatase 1 (A1L293; physiological direction left-to-right; by similarity)
- Drosophila melanogaster (Fruit fly): PTPMT1, Phosphatidylglycerophosphatase and protein-tyrosine phosphatase 1 (Q86BN8; physiological direction left-to-right; by similarity)
- Rattus norvegicus (Rat): Ptpmt1, Phosphatidylglycerophosphatase and protein-tyrosine phosphatase 1 (P0C089; physiological direction left-to-right; by similarity); Synj1, Polyphosphatidylinositol phosphatase SYNJ1 (Q62910; physiological direction left-to-right; by similarity)

Literature: PMID:17584180, PMID:15247229, PMID:33349335
